Caption: Schematic diagrams indicate repartitioning of tryptophan metabolic pathways in hypertension (HTN) and chronic kidney disease (CKD) based on the available literature data. The three major tryptophan metabolic pathways are kynurenine (yellow), serotonin (blue), and indole (purple) pathways. They are tightly interconnected to maintain good health and differentially affected in diseases. Weights of arrow lines indicate strength of pathway activation. The restoration of impaired tryptophan metabolic pathways using tryptophan supplementation, melatonin, or aryl hydrocarbon receptor (AhR) antagonist represents a promising reprogramming strategy.
Paper: Developmental Programming and Reprogramming of Hypertension and Kidney Disease: Impact of Tryptophan Metabolism. Chien-Ning Hsu, et al. Int J Mol Sci. 2020 Nov;21(22):8705. PMC7698939, F3
Pathway figure: Schematic diagrams indicate repartitioning of tryptophan metabolic pathways in hypertension (HTN) and chronic kidney disease (CKD) based on the available literature data
